Henze 2017 (BioModels MODEL1812210002)

Publication: PMID 28634351

The spindle assembly checkpoint (SAC) is an evolutionarily conserved mechanism, exclusively sensitive to the states of kinetochores attached to microtubules. During metaphase, the anaphase-promoting complex/cyclosome (APC/C) is inhibited by the SAC but it rapidly switches to its active form following proper attachment of the final spindle. It had been thought that APC/C activity is an all-or-nothing response, but recent findings have demonstrated that it switches steadily. In this study, we develop a detailed mathematical model that considers all 92 human kinetochores and all major proteins involved in SAC activation and silencing. We perform deterministic and spatially-stochastic simulations and find that certain spatial properties do not play significant roles. Furthermore, we show that our model is consistent with in-vitro mutation experiments of crucial proteins as well as the recently-suggested rheostat switch behavior, measured by Securin or CyclinB concentration. Considering an autocatalytic feedback loop leads to an all-or-nothing toggle switch in the underlying core components, while the output signal of the SAC still behaves like a rheostat switch. The results of this study support the hypothesis that the SAC signal varies with increasing number of attached kinetochores, even though it might still contain toggle switches in some of its components.

Compartments: compartment (size 1)

Species
- KinA: initial 0
- KinU: initial 92
- APCC_Cdc20: initial 0
- Securin: initial 0.1
- APCC: initial 0.09
- Cdc20: initial 0.13
- CyclinB: initial 0
- APCC_MCC: initial 0
- MCC: initial 0
- C-Mad2: symbol C_Mad2; initial 0.01875
- O-Mad2: symbol O_Mad2; initial 0.15
- Cdc20_C-Mad2: symbol Cdc20_C_Mad2; initial 0
- BubR1_Bub3: initial 0.22
- Mad1_Mad2: initial 0
- Mad1_Mad2_C-Mad2: symbol Mad1_Mad2_C_Mad2; initial 0
- BCC: initial 0
- APCC_Cdc20_C-Mad2: symbol APCC_Cdc20_C_Mad2; initial 0
- APCC_BCC: initial 0
- APCC_Cdc20_MCC: initial 0

Reactions
1. reaction_1: KinU => KinA
   rate = compartment * kattach * KinU
2. reaction_2: APCC + Cdc20 <=> APCC_Cdc20
   rate = compartment * (k1 * APCC * Cdc20 - k_1 * APCC_Cdc20)
3. reaction_3: APCC_Cdc20 + Securin => APCC_Cdc20
   rate = compartment * kD * APCC_Cdc20 * Securin
4. reaction_4: APCC_Cdc20 + CyclinB => APCC_Cdc20
   rate = compartment * kD * APCC_Cdc20 * CyclinB
5. reaction_5: APCC + MCC <=> APCC_MCC
   rate = compartment * (k2 * APCC * MCC - k_2 * APCC_MCC)
6. reaction_6: O-Mad2 <=> C-Mad2
   rate = compartment * (k3 * O_Mad2 - k_3 * C_Mad2)
7. reaction_7: Cdc20 + C-Mad2 => Cdc20_C-Mad2
   rate = compartment * k4 * Cdc20 * C_Mad2
8. reaction_8: Cdc20_C-Mad2 + BubR1_Bub3 <=> MCC
   rate = compartment * (k5 * Cdc20_C_Mad2 * BubR1_Bub3 - k_5 * MCC)
9. reaction_9: Mad1_Mad2 + O-Mad2 <=> Mad1_Mad2_C-Mad2
   rate = compartment * (kT1 * Mad1_Mad2 * O_Mad2 - k_T1 * Mad1_Mad2_C_Mad2)
10. reaction_10: Mad1_Mad2_C-Mad2 + Cdc20 => Mad1_Mad2 + Cdc20_C-Mad2
   rate = compartment * kT2 * Mad1_Mad2_C_Mad2 * Cdc20
11. reaction_11: O-Mad2 + Cdc20 <=> Cdc20_C-Mad2
   rate = compartment * (k6 * O_Mad2 * Cdc20 - k_6 * Cdc20_C_Mad2)
12. reaction_12: Cdc20 + BubR1_Bub3 <=> BCC
   rate = compartment * (k7 * Cdc20 * BubR1_Bub3 - k_7 * BCC)
13. reaction_13: O-Mad2 => (nothing)
   rate = compartment * kattach * O_Mad2
14. reaction_14: APCC_Cdc20 + C-Mad2 <=> APCC_Cdc20_C-Mad2
   rate = compartment * (k4 * APCC_Cdc20 * C_Mad2 - k_4 * APCC_Cdc20_C_Mad2)
15. reaction_15: APCC_Cdc20_C-Mad2 + BubR1_Bub3 <=> APCC_MCC
   rate = compartment * (k5 * APCC_Cdc20_C_Mad2 * BubR1_Bub3 - k_5 * APCC_MCC)
16. reaction_16: APCC_Cdc20 + MCC <=> APCC_Cdc20_MCC
   rate = compartment * (k2 * APCC_Cdc20 * MCC - k_2 * APCC_Cdc20_MCC)
17. reaction_17: APCC_MCC => APCC_BCC + O-Mad2
   rate = compartment * k8 * APCC_MCC
18. reaction_18: APCC_Cdc20_MCC => APCC_BCC + O-Mad2
   rate = compartment * k9 * APCC_Cdc20_MCC
19. reaction_19: APCC_BCC => APCC_Cdc20 + BubR1_Bub3
   rate = compartment * k10 * APCC_BCC

Rules and equations
- k3 = 0.015 * KinU
- k8 = 0.014 * KinA
- k9 = 0.014 * KinA

Parameters
kattach = 0.0035; k2 = 100; k_2 (k-2) = 0.08; k_3 (k-3) = 0.2; k4 = 10; k5 = 10; k_5 (k-5) = 0.2; k6 = 0.001; k_6 (k-6) = 0.01; k7 = 0.01; k_7 (k-7) = 0.2; kT1 = 0.01
k_T1 (k-T1) = 0.02; kT2 = 10; k1 = 5; k_1 (k-1) = 0.08; k10 = 0.2; kD = 0.05; k_4 (k-4) = 0.1